gap junction alpha-5 protein
KEGG ortholog K07614
Symbol: GJA5, CX40

[Diseases]
  Atrial fibrillation (H00731)
  Atrial standstill (H02674)

[Functional classification]
  KEGG Orthology (KO) > Not Included in Pathway or Brite > Unclassified: signaling and cellular processes > Structural proteins

[Genes in model organisms]
  Homo sapiens (human): GJA5
  Mus musculus (house mouse): Gja5
  Rattus norvegicus (rat): Gja5
  Danio rerio (zebrafish): gja5a, gja5b

[Cross-references]
  GO: 0005243

[References]
  Kanter HL et al. Molecular cloning of two human cardiac gap junction proteins, connexin40 and connexin45. J Mol Cell Cardiol 26:861-8 (1994) PMID:7966354
